# ZNF354C (zinc finger protein 354C)

Organism: Homo sapiens
Source: CollecTRI2
Regulator class: DNA-binding transcription factor
Content: signed links from curated resources and from text mining of abstracts (ExTRI2); counts in brackets are statements of an increase or a decrease

Activated targets (5):
- MMP2 (matrix metallopeptidase 2): ExTRI2; PMID 36866790
- SPARC (secreted protein acidic and cysteine rich): ExTRI2; PMID 19473652
- SPP1 (secreted phosphoprotein 1): ExTRI2; PMID 19473652
- TFPI (tissue factor pathway inhibitor): ExTRI2 (4 up, 0 down); PMID 35915612, 38189022
- VEGFA (vascular endothelial growth factor A): ExTRI2; PMID 24846143

Repressed targets (7):
- BGLAP (bone gamma-carboxyglutamate protein): ExTRI2 (1 up, 1 down); PMID 11278774, 19473652
- CHD1L (chromodomain helicase DNA binding protein 1 like): ExTRI2; PMID 32869873
- RUNX2 (RUNX family transcription factor 2): ExTRI2, GEREDB (0 up, 2 down); PMID 16415564, 12070276
- BCL9 (BCL9 transcription coactivator): ExTRI2; PMID 32869873
- S1PR1 (sphingosine-1-phosphate receptor 1): ExTRI2; PMID 29408197
- OCLN (occludin): ExTRI2; PMID 16924233
- SLC2A2 (solute carrier family 2 member 2): ExTRI2; PMID 27439361
